MNXR151025: S-adenosyl-L-methionine:6-demethylmitomycin-B 6-O-methyltransferase

Reaction: S-adenosyl-L-homocysteine (MNXM1102167) + H(+) (MNXM1) + Mitomycin B (MNXM728878) = S-adenosyl-L-methionine (MNXM1363767) + 7-Demethylmitomycin B (MNXM728848)
Mass and charge balanced.
EC numbers: 2.1.1.316 (mitomycin 6-O-methyltransferase)

The same reaction in each source database:
- KEGG R11192 (S-adenosyl-L-methionine:6-demethylmitomycin-B 6-O-methyltransferase): S-Adenosyl-L-methionine + 7-Demethylmitomycin B <=> S-Adenosyl-L-homocysteine + Mitomycin B
